Pathway figure: Putative fatty acid synthesis (FAS) pathway in Chaetoceros GSL56 based on functional annotation
Paper: Modulation of Medium-Chain Fatty Acid Synthesis in Synechococcus sp. PCC 7002 by Replacing FabH with a Chaetoceros Ketoacyl-ACP Synthase. Huiya Gu, et al. Front Plant Sci. 2016;7:690. PMC4880568, F3

Caption: Putative fatty acid synthesis (FAS) pathway in Chaetoceros GSL56 based on functional annotation. The asterisks attached to the enzyme name indicate the putative number of isozymes encoded by genes present in the transcriptome. Enzyme abbreviations: ACC, acetyl-CoA carboxylase; ACS, acetyl-CoA synthetase; ACSL, long chain acyl-CoA synthase; EAR, enoyl-ACP reductase; TE, acyl-ACP thioesterase; HAR, hydroxyacyl-ACP dehydratase; KAR, β-ketoacyl-ACP reductase; KAS, β-ketoacyl-ACP synthase; MAT, malonyl-CoA-ACP transacylase; PDH, pyruvate dehydrogenase E1.
